MNXR202796: reaction in the MetaNetX namespace

Reaction: a 2-acyl-sn-glycero-3-phosphocholine + an all-trans-retinyl ester = all-trans-retinol + a 1,2-diacyl-sn-glycero-3-phosphocholine
Not balanced or not checked.

The same reaction in each source database:
- Rhea 78175: all-trans-retinol + a 1,2-diacyl-sn-glycero-3-phosphocholine = an all-trans-retinyl ester + a 2-acyl-sn-glycero-3-phosphocholine
